Selenic Acid
Mus musculus, Comparative Toxicogenomics Database, MeSH D064586

Selenic Acid results in increased expression of mRNA:
- Lck, Ptger2, Tcf7, Tcrb-J (PMID 16444006)
- Pparg, Ptpn1 (PMID 16443359)
- Pdx1 (PMID 18538137)

Selenic Acid results in decreased expression of mRNA:
- Fbp1, Pck1 (PMID 16443359)
- Vav2 (PMID 16444006)

Selenic Acid results in decreased activity of protein:
- Fbp1, Pcx (PMID 16443359)

Selenic Acid results in increased activity of protein:
- Gpx1 (PMID 16443359)
